MNXR121656: reaction in the MetaNetX namespace

Reaction: D-glucose + H(+) + (indol-3-yl)acetate = 1-O-(indol-3-ylacetyl)-beta-D-glucose + H2O
Mass and charge balanced.
EC numbers: 3.1.1

The same reaction in each source database:
- MetaCyc RXN-3165: 1-O-(indol-3-ylacetyl)-beta-D-glucose + H2O => (indol-3-yl)acetate + D-glucopyranose + H+
- ModelSEED rxn42700: H2O + Indole-3-acetyl-beta-1-D-glucose = D-Glucose + H+ + Indoleacetate
